A biochemical reaction

Equation
ATP + D-Lombricine <=> ADP + N-Phospho-D-lombricine

Compounds
  ATP (C00002, C10H16N5O13P3)
  ADP (C00008, C10H15N5O10P2)
  D-Lombricine (C01726, C6H15N4O6P)
  N-Phospho-D-lombricine (C02855, C6H16N4O9P2)

Substrate-product pairs
  ATP / ADP (RC00002)
  D-Lombricine / N-Phospho-D-lombricine (RC00203)

Pathways
  D-Amino acid metabolism (map00470)
  Metabolic pathways (map01100)

This reaction is ATP:lombricine N-phosphotransferase.
KEGG reaction R03691

Enzymes
  lombricine kinase (EC 2.7.3.5)

Orthologs
  lombricine kinase (LK, K25364)
